Letmd1 mouse PMID:31980577
Organism: Mus musculus
Type: Gene Ontology causal activity model
Gene products: Letmd1

Activities in causal order:
1. activity of Letmd1 [mutant phenotype: PMID 31980577]
   is causally upstream of or within phagocytosis [mutant phenotype: PMID 31980577]
2. activity of Letmd1 [mutant phenotype: PMID 31980577]
   is causally upstream of or within step 3 (inflammatory response) [mutant phenotype: PMID 31980577]
3. inflammatory response
   occurs in: macrophage [PMID 31980577]
4. activity of Letmd1 [mutant phenotype: PMID 31980577]
   is causally upstream of or within step 5 (response to lipopolysaccharide) [mutant phenotype: PMID 31980577]
5. response to lipopolysaccharide
   occurs in: macrophage [PMID 31980577]
6. activity of Letmd1 [mutant phenotype: PMID 31980577]
   is causally upstream of or within step 7 (reactive oxygen species biosynthetic process) [mutant phenotype: PMID 31980577]
7. reactive oxygen species biosynthetic process
   occurs in: mitochondrion [PMID 31980577]
8. activity of Letmd1 [mutant phenotype: PMID 31980577]
   is causally upstream of or within toll-like receptor 4 signaling pathway [mutant phenotype: PMID 31980577]
9. activity of Letmd1 [mutant phenotype: PMID 31980577]
   is causally upstream of or within step 10 (ATP biosynthetic process) [mutant phenotype: PMID 31980577]
10. ATP biosynthetic process
   occurs in: mitochondrion [PMID 31980577]
11. activity of Letmd1 [mutant phenotype: PMID 31980577]
   is causally upstream of or within step 12 (calcium ion homeostasis) [mutant phenotype: PMID 31980577]
12. calcium ion homeostasis
   occurs in: mitochondrion [PMID 31980577]
13. activity of Letmd1 [mutant phenotype: PMID 31980577]
   is causally upstream of or within gene expression [mutant phenotype: PMID 31980577]
14. activity of Letmd1 [mutant phenotype: PMID 31980577]
   is causally upstream of or within non-canonical NF-kappaB signal transduction [mutant phenotype: PMID 31980577]